Possible Homo sapiens genes, matched automatically to the figure's text: EDA, UBR5, FBXO3, ADH5, PRKG1, PGK1, RASA1, ENO1, ENO2, RPE, SDHD, ENO4, PAEP, ENO3, HPS1, PHKA2

Caption: Metabolism of a methanol-essential Escherichia coli strain. The introduced synthetic pathway is depicted in orange and comprises methanol dehydrogenase (Mdh), 3-hexulose-6-phosphate synthase (Hps), and 6-phospho-3-hexuloisomerase (Phi). Identified knockouts leading to methanol essentiality in the case of gluconate as a carbon source are shown in red; phosphogluconate dehydratase (edd) and ribose-5-phosphate isomerase (rpiAB). The knockout for reducing TCA cycle activity and mimicking natural methylotrophs is shown in blue; here malate dehydrogenase (maldh). Names and abbreviations are given according to the Biocyc database (http://www.biocyc.org)
Paper: Methanol-essential growth of Escherichia coli. Fabian Meyer, et al. Nat Commun. 2018;9:1508. PMC5904121, F2
Pathway figure: Metabolism of a methanol-essential Escherichia coli strain
